Curated chemical-gene interactions, Comparative Toxicogenomics Database
Organism: Mus musculus

The compound results in decreased expression of mRNA:
- Abca1, Abcg5, Abcg8, Cyp27a1, Npc1l1 (PMID 18356535)
- Scd1 (PMID 8729090)

The compound results in increased expression of mRNA:
- Hmgcr, Mttp (PMID 18356535)

Compound: trilinolenin (MeSH C101314)
